Regulon: Cobalamin regulon
Species: Oceanicaulis alexandrii HTCC2633
Database: RegPrecise 3
Biological process: Cobalamin biosynthesis
Effector: Adenosylcobalamin
Regulator family: RF00174
Regulog: Cobalamin - Rhodobacterales
Regulator type: RNA regulatory element
Size: 4 genes in 1 operons
Method: comparative genomics reconstruction; positions are relative to the first gene's start codon

Regulated operons:
Operon btuB-btuF-btuC-btuD
  Element: ACACCGACATACGCG... at -352 (score 110.5)
  btuB (OA2633_11725): Outer membrane vitamin B12 receptor BtuB
  btuF (OA2633_11730): Vitamin B12 ABC transporter, B12-binding component BtuF
  btuC (OA2633_11735): Vitamin B12 ABC transporter, permease component BtuC
  btuD (OA2633_11740): Vitamin B12 ABC transporter, ATPase component BtuD
